Relations of Homo sapiens PPOX in HumanCyc, through Pathway Commons
The pairs below are inferred automatically from reactions and complexes. Any citations are for those, not for the pair itself.

PPOX catalyses a step that precedes the step catalysed by CAT [PMID 8771201, 10666617, 12872997]; EPX [PMID 8771201]; GPX1 [PMID 5549561, 8204670, 8771201]; GPX2 [PMID 8428933, 8771201]; GPX3 [PMID 3619451, 3668526, 8771201]; GPX5 [PMID 8771201]; GPX6 [PMID 8771201]; GPX7 [PMID 8771201, 22157330]; GPX8 [PMID 8771201]; LPO [PMID 8771201]; PRDX1 [PMID 8771201]; PRDX2 [PMID 8771201]; PXDN [PMID 8771201]; PXDNL [PMID 8771201]; TPO [PMID 8771201].